Transfer of Homoserine O-succinyl group: reactions of human microbiome metabolites

Source: MiMeDB, the Microbial Metabolites Database

Reactions (main precursor => main product)
L-Homoserine => O-Succinyl-L-homoserine; enzyme: Homoserine O-succinyltransferase; found in 1 microbe, among them Escherichia coli; source PathBank